Organism: Pseudomonas aeruginosa (strain UCBPP-PA14)

Sub-pathway: N-carbamoylputrescine from agmatine
Step 1 of 1: Agmatine deiminase, gene aguA (PA14_03810), UniProt Q02UC5, EC 3.5.3.12
  agmatine + H2O = N-carbamoylputrescine + NH4(+) [RHEA:18037]
  Function: Mediates the hydrolysis of agmatine into N-carbamoylputrescine in the arginine decarboxylase (ADC) pathway of putrescine biosynthesis, a basic polyamine.
  Evidence for the pathway: by sequence model

Pathway: putrescine biosynthesis via agmatine pathway (amine and polyamine biosynthesis) in Pseudomonas aeruginosa (strain UCBPP-PA14).
